Pentose phosphate pathway (pathway)

ModelSEED model template for human. Each reaction is followed by the functional roles that bring it into a model.

ATP + D-Ribose <=> ADP + H+ + ribose-5-phosphate (rxn00772; conditional)
  requires: Ribokinase (EC 2.7.1.15)
NAD + beta-D-Glucose <=> NADH + H+ + Gluconolactone (rxn01108; conditional)
  requires: Glucose 1-dehydrogenase (EC 1.1.1.47) OR glucose 1-dehydrogenase (EC 1.1.1.47)
H2O + Gluconolactone => H+ + GLCN (rxn01107; conditional)
  requires: Gluconolactonase (EC 3.1.1.17)
GLCN => H2O + 2-keto-3-deoxygluconate (rxn01121; conditional)
  requires: Gluconate dehydratase (EC 4.2.1.39)
ATP + 2-keto-3-deoxygluconate <=> ADP + H+ + 2-Keto-3-deoxy-6-phosphogluconate (rxn01123; conditional)
  requires: 2-dehydro-3-deoxygluconate kinase (EC 2.7.1.45)
2-Keto-3-deoxy-6-phosphogluconate <=> Pyruvate + Glyceraldehyde3-phosphate (rxn03884; conditional)
  requires: 2-dehydro-3-deoxyphosphogluconate aldolase (EC 4.1.2.14) AND 4-Hydroxy-2-oxoglutarate aldolase (EC 4.1.3.16)
Glyceraldehyde3-phosphate + Sedoheptulose7-phosphate <=> D-fructose-6-phosphate + D-Erythrose4-phosphate (rxn01333; conditional)
  requires: Transaldolase (EC 2.2.1.2)
Glyceraldehyde3-phosphate + beta-D-Fructose 6-phosphate <=> D-Xylulose5-phosphate + D-Erythrose4-phosphate (rxn15271; gapfilling)
Glyceraldehyde3-phosphate + Sedoheptulose7-phosphate <=> D-Erythrose4-phosphate + beta-D-Fructose 6-phosphate (rxn29919; gapfilling)
D-arabino-6-Phospho-hex-3-ulose <=> beta-D-Fructose 6-phosphate (rxn16622; gapfilling)
NADP + beta-D-Glucose <=> NADPH + H+ + Gluconolactone (rxn01109; conditional)
  requires: Glucose 1-dehydrogenase (EC 1.1.1.47) OR glucose 1-dehydrogenase (EC 1.1.1.47)
NADP + D-Glucose <=> NADPH + H+ + Gluconolactone (rxn04945; conditional)
  requires: glucose 1-dehydrogenase (NADP+) (EC 1.1.1.119)
NADP + alpha-D-Glucose <=> NADPH + H+ + Gluconolactone (rxn15662; gapfilling)
O2 + beta-D-Glucose <=> H2O2 + Gluconolactone (rxn01110; conditional)
  requires: glucose oxidase (EC 1.1.3.4) OR hexose oxidase (EC 1.1.3.5)
Glucosaminate <=> NH3 + 2-keto-3-deoxygluconate (rxn01126; conditional)
ATP + 2-keto-3-deoxygluconate => ADP + H+ + 2-Dehydro-3-deoxy-D-galactonate 6-phosphate (rxn15220; gapfilling)
NADP + beta-D-Glucose 6-phosphate <=> NADPH + H+ + 6-phospho-D-glucono-1-5-lactone (rxn01975; conditional)
  requires: Glucose-6-phosphate 1-dehydrogenase (EC 1.1.1.49) OR glucose-6-phosphate dehydrogenase (EC 1.1.1.49)
H2O + 6-phospho-D-glucono-1-5-lactone => H+ + 6-Phospho-D-gluconate (rxn01476; conditional)
  requires: 6-phosphogluconolactonase (EC 3.1.1.31), eukaryotic type OR 6-phosphogluconolactonase (EC 3.1.1.31)
NADP + 6-Phospho-D-gluconate => NADPH + CO2 + D-Ribulose5-phosphate (rxn01115; conditional)
  requires: 6-phosphogluconate dehydrogenase, decarboxylating (EC 1.1.1.44) OR phosphogluconate dehydrogenase (decarboxylating) (EC 1.1.1.44)
deoxyribose-1-phosphate <=> deoxyribose-5-phosphate (rxn01986; conditional)
  requires: Phosphopentomutase (EC 5.4.2.7)
deoxyribose-5-phosphate <=> Acetaldehyde + Glyceraldehyde3-phosphate (rxn00784; conditional)
  requires: Deoxyribose-phosphate aldolase (EC 4.1.2.4)
ATP + Ribose 1,5-bisphosphate <=> ADP + PRPP (rxn04651; conditional)
D-Glucose + Q <=> Gluconolactone + QH2 (rxn07122; conditional)
  requires: quinoprotein glucose dehydrogenase (EC 1.1.5.2)
beta-D-Glucose + A <=> Gluconolactone + AH2 (rxn15031; gapfilling)
A + alpha-D-Glucose <=> Gluconolactone + AH2 (rxn15032; gapfilling)
beta-D-Glucose + Q => Gluconolactone + QH2 (rxn15632; gapfilling)
Q + alpha-D-Glucose => Gluconolactone + QH2 (rxn15633; gapfilling)
ATP + GLCN <=> ADP + H+ + 6-Phospho-D-gluconate (rxn01275; conditional)
  requires: Gluconokinase (EC 2.7.1.12) OR gluconokinase (EC 2.7.1.12)
NAD + 6-Phospho-D-gluconate <=> NADH + H+ + 6-Phospho-2-dehydro-D-gluconate (rxn01474; conditional)
  requires: phosphogluconate 2-dehydrogenase (EC 1.1.1.43)
NADP + 6-Phospho-D-gluconate <=> NADPH + H+ + 6-Phospho-2-dehydro-D-gluconate (rxn01475; conditional)
  requires: phosphogluconate 2-dehydrogenase (EC 1.1.1.43)
ATP + 2-Dehydro-D-gluconate <=> ADP + H+ + 6-Phospho-2-dehydro-D-gluconate (rxn01921; conditional)
  requires: dehydrogluconokinase (EC 2.7.1.13)
NADP + GLCN <=> NADPH + H+ + 2-Dehydro-D-gluconate (rxn01277; conditional)
  requires: gluconate 2-dehydrogenase (EC 1.1.1.215)
FAD + GLCN <=> 2-Dehydro-D-gluconate + FADH2 (rxn01279; conditional)
  requires: Gluconate 2-dehydrogenase (EC 1.1.99.3), membrane-bound, flavoprotein OR Gluconate 2-dehydrogenase (EC 1.1.99.3), membrane-bound, gamma subunit OR Gluconate 2-dehydrogenase (EC 1.1.99.3), membrane-bound, cytochrome c OR gluconate 2-dehydrogenase (acceptor) (EC 1.1.99.3)
6-Phospho-D-gluconate => H2O + 2-Keto-3-deoxy-6-phosphogluconate (rxn01477; conditional)
  requires: Phosphogluconate dehydratase (EC 4.2.1.12)
ADP + H+ + deoxyribose-5-phosphate <=> ATP + Thyminose (rxn01987; conditional)
  requires: Ribokinase (EC 2.7.1.15)
6-Phospho-D-gluconate => H2O + 2-Dehydro-3-deoxy-D-galactonate 6-phosphate (rxn15296; gapfilling)
2-keto-3-deoxygluconate <=> Pyruvate + D-Glyceraldehyde (rxn15750; gapfilling)